hsa-miR-4443
Homo sapiens, DIANA-TarBase

Experimentally supported targets (41):
- TENT2 (terminal nucleotidyltransferase 2)
- CASR (calcium sensing receptor)
- H3C2 (H3 clustered histone 2)
- CAPRIN1 (cell cycle associated protein 1)
- CBLL1 (Cbl proto-oncogene like 1)
- UBE3A (ubiquitin protein ligase E3A)
- TSG101 (tumor susceptibility 101)
- CEP290 (centrosomal protein 290)
- TAF5L (TATA-box binding protein associated factor 5 like)
- PATL1 (PAT1 homolog 1, processing body mRNA decay factor)
- DYRK2 (dual specificity tyrosine phosphorylation regulated kinase 2)
- ZMPSTE24 (zinc metallopeptidase STE24)
- MOB3A (MOB kinase activator 3A)
- FRS2 (fibroblast growth factor receptor substrate 2)
- NAA30 (N-alpha-acetyltransferase 30, NatC catalytic subunit)
- FADS1 (fatty acid desaturase 1)
- YIPF1 (Yip1 domain family member 1)
- INO80D (INO80 complex subunit D)
- DPP8 (dipeptidyl peptidase 8)
- CLIC4 (CLIC family member 4)
- CDC23 (cell division cycle 23)
- PTGR3 (prostaglandin reductase 3)
- PTPN22 (protein tyrosine phosphatase non-receptor type 22)
- MIS18BP1 (MIS18 binding protein 1)
- USP34 (ubiquitin specific peptidase 34)
- TICAM1 (TIR domain containing adaptor molecule 1)
- DYNC1H1 (dynein cytoplasmic 1 heavy chain 1)
- KIF13A (kinesin family member 13A)
- MAP4 (microtubule associated protein 4)
- FKBP11 (FKBP prolyl isomerase 11)
- NSMAF (neutral sphingomyelinase activation associated factor)
- TPP2 (tripeptidyl peptidase 2)
- MORC2 (MORC family CW-type zinc finger 2)
- ZBTB37 (zinc finger and BTB domain containing 37)
- PRR14L (proline rich 14 like)
- EEA1 (early endosome antigen 1)
- HLA-DQA1 (major histocompatibility complex, class II, DQ alpha 1)
- IFNAR1 (interferon alpha and beta receptor subunit 1)
- RELCH (RAB11 binding and LisH domain, coiled-coil and HEAT repeat containing)
- ZFP36 (ZFP36 zinc finger CCCH-type)
- SUCO (SUN domain containing ossification factor)
